Biosynthesis of naphterpin in Streptomyces sp.  CL190

Organism: Streptomyces sp.  CL190 (NCBI taxon 93372)
Biosynthetic class: PKS, Type III; terpene, Diterpene
Locus: AB564747.1. Evidence linking the locus to the compound: Heterologous expression [doi:10.1021/jacs.1c13074]; Knock-out studies [doi:10.1021/jacs.1c13074]
Annotation: completeness partial, quality high, entry pending.

Compounds
- naphterpin: C21H22O5, 354.4000 Da; class Naphthalene polyketide; SMILES CC1=C[C@@H]2[C@H](CC1)C(OC3=C2C(=O)C4=CC(=C(C(=C4C3=O)O)C)O)(C)C; structure evidence: NMR [doi:10.7164/antibiotics.43.444]

Genes, in cluster order
- nphC (BAM67034.1; 355 aa, + strand): 1,3,6,8-tetrahydroxynaphthalene synthase. predicted role: biosynthetic; domains Chal_sti_synt_N, Chal_sti_synt_C
- nphD (BAM67035.1; 188 aa, + strand): 1,3,6,8-tetrahydroxynaphthalene monooxygenase
- nphE (BAM67036.1; 385 aa, + strand): hypothetical protein. predicted role: biosynthetic, additional; domain order Aminotran_1_2

References: doi:10.1021/jacs.1c13074, doi:10.7164/antibiotics.43.444